Organism: Danio rerio
EC: 2.3.1.181

Reactions catalysed:
Lipoyl-ACP + a [lipoyl-carrier protein]-L-lysine => Protein N6-(lipoyl)lysine + [Acyl-carrier protein]
Octanoyl-[acyl-carrier protein]  + a [lipoyl-carrier protein]-L-lysine => Protein N6-(octanoyl)lysine + [Acyl-carrier protein]

Function:
Catalyzes the transfer of endogenously produced octanoic acid from octanoyl-acyl-carrier-protein onto the lipoyl domains of lipoate-dependent enzymes, which catalyze essential redox reactions (By similarity). Lipoyl-ACP can also act as a substrate although octanoyl-ACP is likely to be the physiological substrate (By similarity).

Enzyme or complex: Lipoyl(octanoyl) transfersase (Putative lipoyltransferase 2, mitochondrial, lipt2, UniProt Q29R99)